Tezacaftor Predicted Metabolism Pathway new (PW176145)

Organism: Homo sapiens
Category: Metabolic

Description
Metabolites of Tezacaftor are predicted with biotransformer.

Proteins
Cytochrome P450 3A4 (CYP3A4, P08684)

Compounds and other labels in the diagram
Liver

References
PMID 35536252